SynGO synapse annotation of Sh3gl2
Organism: Rattus norvegicus
Type: Gene Ontology causal activity model
Rationale: The authors performed conventional confocal microscopy using antibodies against endophilin 1. They demonstrate colocalization of endophilin 1 with the presynaptic marker synaptophysin in both cultured rat hippocampal neurons (figure 7) and rat brain sections (figure 8) (deep cerebellar nuclei, CA1 region and CA3 region). Experimental description: From the experimental procedures, "Double immunofluorescence experiments with rat brain sections and cultured hippocampal neurons.."
Gene products: Sh3gl2

Annotated activities:
1. activity of Sh3gl2 [PMID 11518713]
   occurs in: synapse (part of hippocampal mossy fiber to CA3 synapse) [PMID 11518713]
2. activity of Sh3gl2 [PMID 11518713]
   occurs in: synapse (part of Schaffer collateral - CA1 synapse) [PMID 11518713]